Tropane, piperidine and pyridine alkaloid biosynthesis in Zymomonas mobilis
Subsystem of Zymomonas mobilis ZM4 (BioModels BIOMD0000001088), a genome-scale metabolic model of Zymomonas mobilis. It holds 2 reactions and 1 gene.
The model assigns no subsystems; reactions are grouped by the KEGG pathway of their KEGG reaction, so a group may be only a fragment of its pathway.

- 6-Amino-2-oxohexanoate;2-Oxo-6-aminocaproate ⇌ H2O;Water + delta1-Piperideine-2-carboxylate; 1,2-Didehydropiperidine-2-carboxylate; 1-Piperideine-2-carboxylate in the cytoplasm. spontaneous, no gene assigned.
- 2-Oxoglutarate; Oxoglutaric acid; 2-Ketoglutaric acid; alpha-Ketoglutaric acid + L-Phenylalanine; (S)-alpha-Amino-beta-phenylpropionic acid ⇌ L-Glutamate; L-Glutamic acid; L-Glutaminic acid; Glutamate + Phenylpyruvate; Phenylpyruvic acid; alpha-Ketohydrocinnamic acid; keto-Phenylpyruvate; 3-Phenyl-2-oxopropanoate; 2-Oxo-3-phenylpropanoate in the cytoplasm. aromatic-amino-acid transaminase (EC 2.6.1.57), encoded by Q5NNZ9.